Reaction class: C1b-C1x:S2a+*-*+O2x:C5a-C1z; C5a-C1z:*-X:C1b+O5a+X-C1x+O2x+X; O5a-O2x:*-C1x:C5a-C1z
KEGG reaction class RC02942 (atom-type changes at the reaction centre, the different atoms and the matched atoms)

Substrate-product pairs:
1,1-Dichloroethylene epoxide / 2-(S-Glutathionyl)acetyl chloride

Reactions:
1,1-Dichloroethylene epoxide + Glutathione <=> 2-(S-Glutathionyl)acetyl chloride + Hydrochloric acid (R07092)

Pathways:
Metabolism of xenobiotics by cytochrome P450 (rn00980)

Orthologs:
glutathione S-transferase [EC:2.5.1.18] (K00799)
prostaglandin-H2 D-isomerase / glutathione transferase [EC:5.3.99.2 2.5.1.18] (K04097)
glutathione S-transferase kappa 1 [EC:2.5.1.18] (K13299)
glutathione S-transferase P [EC:2.5.1.18] (K23790)
